Genetic engineering of S. cellulosum So ce10 leads to an updated pathway for ambruticin biosynthesis
Genetic engineering of Sorangium cellulosum reveals hidden enzymology in myxobacterial natural product biosynthesis. Xiaotong Zhong, et al. Nat Commun. 2025;16(NA). PMC12391302, F5

a Previously proposed biosynthetic pathway of ambruticin31. b Revised biosynthetic pathway of ambruticin based on this study

Candidate Homo sapiens genes, from OCR of the figure and alias matching: HPX, AMBN, AMBP
